Organism: Rickettsia typhi (strain ATCC VR-144 / Wilmington)

Sub-pathway: L-seryl-tRNA(Sec) from L-serine and tRNA(Sec)
Step 1 of 1: Serine--tRNA ligase, gene serS (RT0770), UniProt Q68VW6, EC 6.1.1.11
  tRNA(Ser) + L-serine + ATP = L-seryl-tRNA(Ser) + AMP + diphosphate + H(+) [RHEA:12292]
  tRNA(Sec) + L-serine + ATP = L-seryl-tRNA(Sec) + AMP + diphosphate + H(+) [RHEA:42580]
  Location: Cytoplasm
  Evidence for the pathway: by sequence model

Pathway: selenocysteinyl-tRNA(Sec) biosynthesis (aminoacyl-trna biosynthesis) in Rickettsia typhi (strain ATCC VR-144 / Wilmington).
